References for The Daptomycin (Daptomycin) Family (TC 1.D.15)

Baltz, R.H. (2008). Biosynthesis and genetic engineering of lipopeptide antibiotics related to daptomycin. Curr Top Med Chem 8: 618-638.
Beriashvili, D., R. Taylor, B. Kralt, N. Abu Mazen, S.D. Taylor, and M. Palmer. (2018). Mechanistic studies on the effect of membrane lipid acyl chain composition on daptomycin pore formation. Chem Phys Lipids 216: 73-79.
Cotroneo, N., B. Harris, T. Beveridge, and J.A. Silverman. (2004). Further Studies of Daptomycin-Induced Membrane and Cell-Wall Alterations in Staphylococcus aureus, Enterococcus faecalis, and Bacillus subtilis. Poster# C1-951.
Hawkey, P.M. (2008). Pre-clinical experience with daptomycin. J Antimicrob Chemother 62Suppl3: iii7-14.
Muraih, J.K., A. Pearson, J. Silverman, and M. Palmer. (2011). Oligomerization of daptomycin on membranes. Biochim. Biophys. Acta. 1808: 1154-1160.
Nguyen, K.T., D. Ritz, J.Q. Gu, D. Alexander, M. Chu, V. Miao, P. Brian, and R.H. Baltz. (2006). Combinatorial biosynthesis of novel antibiotics related to daptomycin. Proc. Natl. Acad. Sci. USA 103: 17462-17467.
van Bronswijk, H., E.A. Dubois, J.T. van Dissel, and A.F. Cohen. (2007). [New drugs; daptomycin]. Ned Tijdschr Geneeskd 151: 2777-2778.
Zhang, T., J.K. Muraih, B. MacCormick, J. Silverman, and M. Palmer. (2014). Daptomycin forms cation- and size-selective pores in model membranes. Biochim. Biophys. Acta. 1838: 2425-2430.